2-Acyl-sn-glycero-3-phosphoethanolamine tetradec-7-enoyl (cpd15338) in ModelSEED biochemistry

formula C19H38NO7P, charge 0, mass 423.0

BiGG 2agpe141

Formed in:
- 2-Acyl-sn-glycero-3-phosphoethanolamine tetradec-7-enoyl [outside] <=> 2-Acyl-sn-glycero-3-phosphoethanolamine tetradec-7-enoyl [inside] (rxn07941)
- H2O + phosphatidylethanolamine ditetradec-7-enoyl <=> H+ + tetradecenoate + 2-Acyl-sn-glycero-3-phosphoethanolamine tetradec-7-enoyl (rxn09132, EC 3.1.1.32)
Consumed in:
- ATP + tetradecenoate + 2-Acyl-sn-glycero-3-phosphoethanolamine tetradec-7-enoyl <=> PPi + AMP + phosphatidylethanolamine ditetradec-7-enoyl (rxn07948, EC 2.3.1.40)
- 2-Acyl-sn-glycero-3-phosphoethanolamine tetradec-7-enoyl + Phosphatidylglycerol ditetradec-7-enoyl <=> Glycerophosphoethanolamine + acyl phosphatidylglycerol tetradec-7-enoyl (rxn08826)
- H2O + 2-Acyl-sn-glycero-3-phosphoethanolamine tetradec-7-enoyl <=> H+ + Glycerophosphoethanolamine + tetradecenoate (rxn08840, EC 3.1.1.5)